Organism: Yersinia pseudotuberculosis serotype O:3 (strain YPIII)

Sub-pathway: dimethylallyl diphosphate from (2E)-4-hydroxy-3-methylbutenyl diphosphate
Step 1 of 1: 4-hydroxy-3-methylbut-2-enyl diphosphate reductase, gene ispH (YPK_3585), UniProt B1JKZ5, EC 1.17.7.4
  isopentenyl diphosphate + 2 oxidized [2Fe-2S]-[ferredoxin] + H2O = (2E)-4-hydroxy-3-methylbut-2-enyl diphosphate + 2 reduced [2Fe-2S]-[ferredoxin] + 2 H(+) [RHEA:24488]
  dimethylallyl diphosphate + 2 oxidized [2Fe-2S]-[ferredoxin] + H2O = (2E)-4-hydroxy-3-methylbut-2-enyl diphosphate + 2 reduced [2Fe-2S]-[ferredoxin] + 2 H(+) [RHEA:24825]
  Cofactors: [4Fe-4S] cluster
  Evidence for the pathway: by sequence model

Pathway: dimethylallyl diphosphate biosynthesis (isoprenoid biosynthesis) in Yersinia pseudotuberculosis serotype O:3 (strain YPIII).
